Reaction: H+ + NADPH + 16-Ketoestrone <-> NADP+ + 16-Hydroxyestrone (SABIO-RK)

Homo sapiens: alcohol dehydrogenase (NADP+) (EC 1.1.1.2).
  NADPH + 16-Ketoestrone + H+ => NADP+ + 16-Hydroxyestrone; rate law Michaelis-Menten; recombinant; pH 7, 25 °C; Km(16-Ketoestrone) 5.5e-05 ± 6e-06 M, kcat/Km(16-Ketoestrone) 1.5e+04 M^-1 s^-1, concentration(NADPH) 0.0002 M, kcat 0.8167 ± 0.05 s^-1
  NADPH + H+ + 16-Ketoestrone => 16-Hydroxyestrone + NADP+; rate law Michaelis-Menten; recombinant; pH 7, 25 °C; concentration(NADPH) 0.0002 M, Km(16-Ketoestrone) 0.000213 ± 2e-06 M, kcat/Km(16-Ketoestrone) 3.333e+04 M^-1 s^-1, kcat 7.083 ± 0.08333 s^-1
Homo sapiens: Succinic semialdehyde reductase (EC 1.1.1.n11), AKR7A2 (O43488). Source: Molecular cloning, expression and catalytic activity of a human AKR7 member of the aldo-keto reductase superfamily: evidence that the major 2-carboxybenzaldehyde reductase from human liver is a homologue of rat aflatoxin B1-aldehyde reductase (PMID 9576847).
  16-Ketoestrone + NADPH + H+ => 16-Hydroxyestrone + NADP+; tissue liver; rate law Michaelis-Menten; recombinant; pH 6.7, 25 °C; kcat/Km(16-Ketoestrone) 0.06 ± 1.667e+04 M^-1 s^-1, concentration(16-Ketoestrone) 4e-07 to 0.0004 M, Km(16-Ketoestrone) 4e-05 ± 6e-06 M, kcat 2.367 ± 0.1667 s^-1, concentration(NADPH) 0.0002 M
Rattus norvegicus: Oxidoreductases (EC 1).
  NADPH + 16-Ketoestrone + H+ => NADP+ + 16-Hydroxyestrone; rate law Michaelis-Menten; recombinant; pH 6.7, 25 °C; concentration(16-Ketoestrone) 2.4e-06 to 0.00024 M, Km(16-Ketoestrone) 2.4e-05 ± 5e-06 M, kcat/Km(16-Ketoestrone) 0.03667 ± 1.667e+05 M^-1 s^-1, kcat 8.633 ± 0.7 s^-1, concentration(NADPH) 0.0002 M
Rattus norvegicus: estradiol 17beta-dehydrogenase (EC 1.1.1.62), Akr1c1 (Q3MHS3). Source: Molecular cloning of a novel type of rat cytoplasmic 17beta-hydroxysteroid dehydrogenase distinct from the type 5 isozyme (PMID 16788056).
  H+ + NADPH + 16-Ketoestrone => NADP+ + 16-Hydroxyestrone; tissue liver; rate law Michaelis-Menten; recombinant; pH 7.4, 25 °C; Km(16-Ketoestrone) 7e-07 M, kcat/Km(16-Ketoestrone) 1.25e+05 M^-1 s^-1, concentration(NADPH) 0.0001 M, kcat 0.08667 s^-1